# Anxa2, annexin A2 (Rattus norvegicus)

Lipid-related gene in the LIPID MAPS Proteome Database (LMP012655). Gene ID 56611. UniProt Q07936.

Synonyms: ANX2;
Map Location: 8q24
Summary: a plasminogen receptor; may be involved in cellular transformation [RGD, Feb 2006]
Function: Calcium-regulated membrane-binding protein whose affinity for calcium is greatly enhanced by anionic phospholipids. It binds two calcium ions with high affinity.
Ptm: ISGylated
Similarity: Belongs to the annexin family
Similarity: Contains 4 annexin repeats
Subcellular Location: Secreted, extracellular space, extracellular matrix, basement membrane . Melanosome . Note=In the lamina beneath the plasma membrane.
Subunit: Heterotetramer containing 2 light chains of S100A10/p11 and 2 heavy chains of ANXA2/p36. Interacts with ATP1B1 and DYSF (By similarity). Interacts with COCH (By similarity)
Reactome pathways: Dissolution of Fibrin Clot; Hemostasis
GO function: actin filament binding (TAS); calcium-dependent phospholipid binding (IEA); calcium ion binding (TAS); phosphatidylinositol-4,5-bisphosphate binding (IDA); phospholipase A2 inhibitor activity (IEA); poly(A) RNA binding (IEA); Rab GTPase binding (IPI)
GO process: angiogenesis (IEA); body fluid secretion (IMP); cellular response to acid chemical (IEA); collagen fibril organization (IEA); fibrinolysis (IEA); membrane budding (IEA); membrane raft assembly (IEA); osteoclast development (IEA); positive regulation of binding (IEA); positive regulation of fibroblast proliferation (IMP); positive regulation of protein phosphorylation (IMP); positive regulation of vesicle fusion (IEA); protein heterotetramerization (IEA); protein targeting to plasma membrane (IMP); regulation of fibrinolysis (TAS)
GO component: basement membrane (IEA); cell cortex (IDA); cell surface (IEA); cytoplasm (IDA); early endosome (IEA); extracellular space (IEA); extracellular vesicular exosome (IEA); extrinsic component of plasma membrane (IEA); late endosome membrane (IEA); lipid particle (IEA); lysosomal membrane (IEA); macropinosome (IDA); membrane raft (IEA); midbody (IEA); myelin sheath adaxonal region (IEA); nucleus (IEA); perinuclear region of cytoplasm (IDA); plasma membrane (IDA); protein complex (IDA); ruffle (IDA); sarcolemma (IEA); Schmidt-Lanterman incisure (IEA); vesicle (IDA)
Domains: Annexin; Annexin repeat, conserved site; Annexin, type II; Annexin_repeat